Type: protein
Organism: Homo sapiens

Targets:
- [this protein] up-regulates mRNA_capping (phenotype) (indirect). PMID 26942677
- [this protein] up-regulates the quantity of messenger RNA (small molecule) by chemical modification. PMID 27422871

Regulator: RNMT
Identifier: O43148
Protein name: mRNA cap guanine-N(7) methyltransferase